Level of organisation: Cellular
Component: process catalytic activity (GO:0003824), object Prolyl hydroxylases (D064828), action decreased
Upstream events: Succinate Accumulation
Downstream events: Increased, HIF-1 heterodimer; N/A, hypoxia

Name: Inhibition, Prolyl hydroxylases
Key event 798, AOP-Wiki

Part of:
- Prolyl hydroxylase inhibition leading to reproductive dysfunction via increased HIF1 heterodimer formation (AOP 122, as molecular initiating event)
- Succinate dehydrogenase inactivation leads to cancer through hypoxic-like mechanisms (AOP 546, as key event)